Pathway figure: The Major GA Biosynthesis Pathway in A
Paper: Activation of Gibberellin Biosynthesis and Response Pathways by Low Temperature during Imbibition of Arabidopsis thaliana Seeds. Yukika Yamauchi, et al. Plant Cell. 2004 Feb;16(2):367-378. PMC341910, F1

Caption: The Major GA Biosynthesis Pathway in A. thaliana.Dotted lines indicate the steps that are catalyzed by GA 20-oxidase. CPS, ent-copalyl diphosphate synthase; ent-CDP, ent-copalyl diphosphate; GGDP, geranylgeranyl diphosphate; KAO, ent-kaurenoic acid oxidase; KO, ent-kaurene oxidase; KS, ent-kaurene synthase.
